PDAP1 (PDGFA associated protein 1)
Signalling relations curated in SPIKE. Organism: Homo sapiens.

Interacts with: PDGFRB (IP) [PMID 16189514]; PDGFB (IP) [PMID 16189514]